Reaction: CO2 + 2-methylbutanal = 3-methyl-2-oxobutanoate
Not balanced or not checked.

The same reaction in each source database:
- BiGG: CO2 CO2 + 2 methylbutyraldehyde C5H10O = 3-Methyl-2-oxobutanoate + 3 H+

Names: 3MOPDC 2

Source identifiers: BiGG 3MOPDC_2
MetaNetX MNXR153975
